Caption: A) Radar plot depicting plasma levels of branched-chain amino acids (BCAA) and BCAA metabolites in HFpEF (grey) and HFrEF (black) as percentages of control. Symbols indicate significance of comparisons across groups. B) Diagram displaying the BCAA metabolic pathway. Metabolites in bold represent acylcarnitine species measured in this study. SCAC correlates are indicated in parenthesis
Paper: Targeted Quantitative Plasma Metabolomics Identifies Metabolite Signatures that Distinguish Heart Failure with Reduced and Preserved Ejection Fraction. Fawaz Naeem, et al. medRxiv. 2024 Jul 25;NA(NA). PMC11302718, F2
Pathway figure: Plasma metabolome in both HFrEF and HFpEF subjects reflect increased BCAA degradation
